Curated chemical-gene interactions, Comparative Toxicogenomics Database
Organism: Cricetulus griseus

Interactions in context:
- the compound binds to and results in increased mutagenesis of HPRT1 gene (PMID 19243127)

Compound: 2-amino-9H-pyrido(2,3-b)indole (MeSH C017822)
